A pathway curated in 34 organisms.

Sub-pathway: zymosterol from lanosterol
Members:
- Delta(14)-sterol reductase (EC 1.3.1.70), 1 protein: 4,4-dimethyl-5alpha-cholesta-8,24-dien-3beta-ol + NADP(+) = 4,4-dimethyl-5alpha-cholesta-8,14,24-trien-3beta-ol + NADPH + H(+)
Step 1 of 6:
- Lanosterol 14-alpha demethylase (EC 1.14.14.154), 15 proteins: a 14alpha-methyl steroid + 3 reduced [NADPH--hemoprotein reductase] + 3 O2 = a Delta(14) steroid + formate + 3 oxidized [NADPH--hemoprotein reductase] + 4 H2O + 4 H(+); lanosterol + 3 reduced [NADPH--hemoprotein reductase] + 3 O2 = 4,4-dimethyl-5alpha-cholesta-8,14,24-trien-3beta-ol + formate + 3 oxidized [NADPH--hemoprotein reductase] + 4 H2O + 4 H(+); 24,25-dihydrolanosterol + 3 reduced [NADPH--hemoprotein reductase] + 3 O2 = 4,4-dimethyl-8,14-cholestadien-3beta-ol + formate + 3 oxidized [NADPH--hemoprotein reductase] + 4 H2O + 4 H(+); a 14alpha-methyl steroid + reduced [NADPH--hemoprotein reductase] + O2 = a 14alpha-hydroxymethyl steroid + oxidized [NADPH--hemoprotein reductase] + H2O + H(+); a 14alpha-hydroxymethyl steroid + reduced [NADPH--hemoprotein reductase] + O2 = a 14alpha-formyl steroid + oxidized [NADPH--hemoprotein reductase] + 2 H2O + H(+); a 14alpha-formyl steroid + reduced [NADPH--hemoprotein reductase] + O2 = a Delta(14) steroid + formate + oxidized [NADPH--hemoprotein reductase] + H2O + 2 H(+); lanosterol + reduced [NADPH--hemoprotein reductase] + O2 = 32-hydroxylanosterol + oxidized [NADPH--hemoprotein reductase] + H2O + H(+); 32-hydroxylanosterol + reduced [NADPH--hemoprotein reductase] + O2 = 32-oxolanosterol + oxidized [NADPH--hemoprotein reductase] + 2 H2O + H(+); 32-oxolanosterol + reduced [NADPH--hemoprotein reductase] + O2 = 4,4-dimethyl-5alpha-cholesta-8,14,24-trien-3beta-ol + formate + oxidized [NADPH--hemoprotein reductase] + H2O + 2 H(+); 24,25-dihydrolanosterol + reduced [NADPH--hemoprotein reductase] + O2 = 32-hydroxy-24,25-dihydrolanosterol + oxidized [NADPH--hemoprotein reductase] + H2O + H(+); 32-hydroxy-24,25-dihydrolanosterol + reduced [NADPH--hemoprotein reductase] + O2 = 32-oxo-24,25-dihydrolanosterol + oxidized [NADPH--hemoprotein reductase] + 2 H2O + H(+); 32-oxo-24,25-dihydrolanosterol + reduced [NADPH--hemoprotein reductase] + O2 = 4,4-dimethyl-8,14-cholestadien-3beta-ol + formate + oxidized [NADPH--hemoprotein reductase] + H2O + 2 H(+)
- Obtusifoliol 14-alpha demethylase (EC 1.14.14.154), 2 proteins: a 14alpha-methyl steroid + 3 reduced [NADPH--hemoprotein reductase] + 3 O2 = a Delta(14) steroid + formate + 3 oxidized [NADPH--hemoprotein reductase] + 4 H2O + 4 H(+)
- Probable lanosterol 14-alpha demethylase (EC 1.14.14.154), 2 proteins: a 14alpha-methyl steroid + 3 reduced [NADPH--hemoprotein reductase] + 3 O2 = a Delta(14) steroid + formate + 3 oxidized [NADPH--hemoprotein reductase] + 4 H2O + 4 H(+); a 14alpha-methyl steroid + reduced [NADPH--hemoprotein reductase] + O2 = a 14alpha-hydroxymethyl steroid + oxidized [NADPH--hemoprotein reductase] + H2O + H(+); a 14alpha-hydroxymethyl steroid + reduced [NADPH--hemoprotein reductase] + O2 = a 14alpha-formyl steroid + oxidized [NADPH--hemoprotein reductase] + 2 H2O + H(+); a 14alpha-formyl steroid + reduced [NADPH--hemoprotein reductase] + O2 = a Delta(14) steroid + formate + oxidized [NADPH--hemoprotein reductase] + H2O + 2 H(+); lanosterol + 3 reduced [NADPH--hemoprotein reductase] + 3 O2 = 4,4-dimethyl-5alpha-cholesta-8,14,24-trien-3beta-ol + formate + 3 oxidized [NADPH--hemoprotein reductase] + 4 H2O + 4 H(+); lanosterol + reduced [NADPH--hemoprotein reductase] + O2 = 32-hydroxylanosterol + oxidized [NADPH--hemoprotein reductase] + H2O + H(+); 32-hydroxylanosterol + reduced [NADPH--hemoprotein reductase] + O2 = 32-oxolanosterol + oxidized [NADPH--hemoprotein reductase] + 2 H2O + H(+); 32-oxolanosterol + reduced [NADPH--hemoprotein reductase] + O2 = 4,4-dimethyl-5alpha-cholesta-8,14,24-trien-3beta-ol + formate + oxidized [NADPH--hemoprotein reductase] + H2O + 2 H(+)
- Eburicol 14-alpha-demethylase (EC 1.14.14.154), 1 protein: a 14alpha-methyl steroid + 3 reduced [NADPH--hemoprotein reductase] + 3 O2 = a Delta(14) steroid + formate + 3 oxidized [NADPH--hemoprotein reductase] + 4 H2O + 4 H(+); a 14alpha-methyl steroid + reduced [NADPH--hemoprotein reductase] + O2 = a 14alpha-hydroxymethyl steroid + oxidized [NADPH--hemoprotein reductase] + H2O + H(+); a 14alpha-hydroxymethyl steroid + reduced [NADPH--hemoprotein reductase] + O2 = a 14alpha-formyl steroid + oxidized [NADPH--hemoprotein reductase] + 2 H2O + H(+); a 14alpha-formyl steroid + reduced [NADPH--hemoprotein reductase] + O2 = a Delta(14) steroid + formate + oxidized [NADPH--hemoprotein reductase] + H2O + 2 H(+); lanosterol + 3 reduced [NADPH--hemoprotein reductase] + 3 O2 = 4,4-dimethyl-5alpha-cholesta-8,14,24-trien-3beta-ol + formate + 3 oxidized [NADPH--hemoprotein reductase] + 4 H2O + 4 H(+); lanosterol + reduced [NADPH--hemoprotein reductase] + O2 = 32-hydroxylanosterol + oxidized [NADPH--hemoprotein reductase] + H2O + H(+); 32-hydroxylanosterol + reduced [NADPH--hemoprotein reductase] + O2 = 32-oxolanosterol + oxidized [NADPH--hemoprotein reductase] + 2 H2O + H(+); 32-oxolanosterol + reduced [NADPH--hemoprotein reductase] + O2 = 4,4-dimethyl-5alpha-cholesta-8,14,24-trien-3beta-ol + formate + oxidized [NADPH--hemoprotein reductase] + H2O + 2 H(+); eburicol + 3 reduced [NADPH--hemoprotein reductase] + 3 O2 = 14-demethyleburicol + formate + 3 oxidized [NADPH--hemoprotein reductase] + 4 H2O + 4 H(+); eburicol + reduced [NADPH--hemoprotein reductase] + O2 = 32-hydroxyeburicol + oxidized [NADPH--hemoprotein reductase] + H2O + H(+); 32-hydroxyeburicol + reduced [NADPH--hemoprotein reductase] + O2 = 32-oxoeburicol + oxidized [NADPH--hemoprotein reductase] + 2 H2O + H(+); 32-oxoeburicol + reduced [NADPH--hemoprotein reductase] + O2 = 14-demethyleburicol + formate + oxidized [NADPH--hemoprotein reductase] + H2O + 2 H(+)
- Lanosterol 14-alpha demethylase erg11 (EC 1.14.14.154), 1 protein: a 14alpha-methyl steroid + 3 reduced [NADPH--hemoprotein reductase] + 3 O2 = a Delta(14) steroid + formate + 3 oxidized [NADPH--hemoprotein reductase] + 4 H2O + 4 H(+); a 14alpha-methyl steroid + reduced [NADPH--hemoprotein reductase] + O2 = a 14alpha-hydroxymethyl steroid + oxidized [NADPH--hemoprotein reductase] + H2O + H(+); a 14alpha-hydroxymethyl steroid + reduced [NADPH--hemoprotein reductase] + O2 = a 14alpha-formyl steroid + oxidized [NADPH--hemoprotein reductase] + 2 H2O + H(+); a 14alpha-formyl steroid + reduced [NADPH--hemoprotein reductase] + O2 = a Delta(14) steroid + formate + oxidized [NADPH--hemoprotein reductase] + H2O + 2 H(+); lanosterol + 3 reduced [NADPH--hemoprotein reductase] + 3 O2 = 4,4-dimethyl-5alpha-cholesta-8,14,24-trien-3beta-ol + formate + 3 oxidized [NADPH--hemoprotein reductase] + 4 H2O + 4 H(+); lanosterol + reduced [NADPH--hemoprotein reductase] + O2 = 32-hydroxylanosterol + oxidized [NADPH--hemoprotein reductase] + H2O + H(+); 32-hydroxylanosterol + reduced [NADPH--hemoprotein reductase] + O2 = 32-oxolanosterol + oxidized [NADPH--hemoprotein reductase] + 2 H2O + H(+); 32-oxolanosterol + reduced [NADPH--hemoprotein reductase] + O2 = 4,4-dimethyl-5alpha-cholesta-8,14,24-trien-3beta-ol + formate + oxidized [NADPH--hemoprotein reductase] + H2O + 2 H(+); eburicol + 3 reduced [NADPH--hemoprotein reductase] + 3 O2 = 14-demethyleburicol + formate + 3 oxidized [NADPH--hemoprotein reductase] + 4 H2O + 4 H(+); eburicol + reduced [NADPH--hemoprotein reductase] + O2 = 32-hydroxyeburicol + oxidized [NADPH--hemoprotein reductase] + H2O + H(+); 32-hydroxyeburicol + reduced [NADPH--hemoprotein reductase] + O2 = 32-oxoeburicol + oxidized [NADPH--hemoprotein reductase] + 2 H2O + H(+); 32-oxoeburicol + reduced [NADPH--hemoprotein reductase] + O2 = 14-demethyleburicol + formate + oxidized [NADPH--hemoprotein reductase] + H2O + 2 H(+)
- Sterol 14-alpha demethylase (EC 1.14.14.154), 1 protein: a 14alpha-methyl steroid + 3 reduced [NADPH--hemoprotein reductase] + 3 O2 = a Delta(14) steroid + formate + 3 oxidized [NADPH--hemoprotein reductase] + 4 H2O + 4 H(+)
- Lanosterol 14-alpha demethylase CYP51 (EC 1.14.14.154), 1 protein: a 14alpha-methyl steroid + 3 reduced [NADPH--hemoprotein reductase] + 3 O2 = a Delta(14) steroid + formate + 3 oxidized [NADPH--hemoprotein reductase] + 4 H2O + 4 H(+); a 14alpha-methyl steroid + reduced [NADPH--hemoprotein reductase] + O2 = a 14alpha-hydroxymethyl steroid + oxidized [NADPH--hemoprotein reductase] + H2O + H(+); a 14alpha-hydroxymethyl steroid + reduced [NADPH--hemoprotein reductase] + O2 = a 14alpha-formyl steroid + oxidized [NADPH--hemoprotein reductase] + 2 H2O + H(+); a 14alpha-formyl steroid + reduced [NADPH--hemoprotein reductase] + O2 = a Delta(14) steroid + formate + oxidized [NADPH--hemoprotein reductase] + H2O + 2 H(+); lanosterol + 3 reduced [NADPH--hemoprotein reductase] + 3 O2 = 4,4-dimethyl-5alpha-cholesta-8,14,24-trien-3beta-ol + formate + 3 oxidized [NADPH--hemoprotein reductase] + 4 H2O + 4 H(+); lanosterol + reduced [NADPH--hemoprotein reductase] + O2 = 32-hydroxylanosterol + oxidized [NADPH--hemoprotein reductase] + H2O + H(+); 32-hydroxylanosterol + reduced [NADPH--hemoprotein reductase] + O2 = 32-oxolanosterol + oxidized [NADPH--hemoprotein reductase] + 2 H2O + H(+); 32-oxolanosterol + reduced [NADPH--hemoprotein reductase] + O2 = 4,4-dimethyl-5alpha-cholesta-8,14,24-trien-3beta-ol + formate + oxidized [NADPH--hemoprotein reductase] + H2O + 2 H(+)
Step 2 of 6:
- Delta(14)-sterol reductase (EC 1.3.1.70), 6 proteins: 4,4-dimethyl-5alpha-cholesta-8,24-dien-3beta-ol + NADP(+) = 4,4-dimethyl-5alpha-cholesta-8,14,24-trien-3beta-ol + NADPH + H(+)
- Delta(14)-sterol reductase ERG24 (EC 1.3.1.70), 2 proteins: 4,4-dimethyl-5alpha-cholesta-8,24-dien-3beta-ol + NADP(+) = 4,4-dimethyl-5alpha-cholesta-8,14,24-trien-3beta-ol + NADPH + H(+)
- Delta(14)-sterol reductase erg24 (EC 1.3.1.70), 1 protein: 4,4-dimethyl-5alpha-cholesta-8,24-dien-3beta-ol + NADP(+) = 4,4-dimethyl-5alpha-cholesta-8,14,24-trien-3beta-ol + NADPH + H(+)
Step 3 of 6:
- Methylsterol monooxygenase 1 (EC 1.14.18.9), 8 proteins: 4,4-dimethyl-5alpha-cholest-7-en-3beta-ol + 6 Fe(II)-[cytochrome b5] + 3 O2 + 5 H(+) = 4alpha-carboxy-4beta-methyl-5alpha-cholest-7-ene-3beta-ol + 6 Fe(III)-[cytochrome b5] + 4 H2O; 4,4-dimethyl-5alpha-cholesta-8,24-dien-3beta-ol + 6 Fe(II)-[cytochrome b5] + 3 O2 + 5 H(+) = 4beta-methylzymosterol-4alpha-carboxylate + 6 Fe(III)-[cytochrome b5] + 4 H2O; 4alpha-methylzymosterol + 6 Fe(II)-[cytochrome b5] + 3 O2 + 5 H(+) = 4alpha-carboxyzymosterol + 6 Fe(III)-[cytochrome b5] + 4 H2O; 4alpha-methyl-5alpha-cholest-7-en-3beta-ol + 6 Fe(II)-[cytochrome b5] + 3 O2 + 5 H(+) = 4alpha-carboxy-5alpha-cholest-7-en-3beta-ol + 6 Fe(III)-[cytochrome b5] + 4 H2O; 4,4-dimethyl-5alpha-cholest-8-en-3beta-ol + 6 Fe(II)-[cytochrome b5] + 3 O2 + 5 H(+) = 4alpha-carboxy-4beta-methyl-5alpha-cholest-8-en-3beta-ol + 6 Fe(III)-[cytochrome b5] + 4 H2O; 4alpha-methyl-5alpha-cholest-8-en-3beta-ol + 6 Fe(II)-[cytochrome b5] + 3 O2 + 5 H(+) = 4alpha-carboxy-5alpha-cholest-8-ene-3beta-ol + 6 Fe(III)-[cytochrome b5] + 4 H2O
- C-4 methylsterol oxidase (EC 1.14.18.9), 1 protein: 4,4-dimethyl-5alpha-cholest-7-en-3beta-ol + 6 Fe(II)-[cytochrome b5] + 3 O2 + 5 H(+) = 4alpha-carboxy-4beta-methyl-5alpha-cholest-7-ene-3beta-ol + 6 Fe(III)-[cytochrome b5] + 4 H2O
- Putative methylsterol monooxygenase DDB_G0269788 (EC 1.14.18.9), 1 protein: 4,4-dimethyl-5alpha-cholest-7-en-3beta-ol + 6 Fe(II)-[cytochrome b5] + 3 O2 + 5 H(+) = 4alpha-carboxy-4beta-methyl-5alpha-cholest-7-ene-3beta-ol + 6 Fe(III)-[cytochrome b5] + 4 H2O
- Putative methylsterol monooxygenase DDB_G0270946 (EC 1.14.18.9), 1 protein: 4,4-dimethyl-5alpha-cholest-7-en-3beta-ol + 6 Fe(II)-[cytochrome b5] + 3 O2 + 5 H(+) = 4alpha-carboxy-4beta-methyl-5alpha-cholest-7-ene-3beta-ol + 6 Fe(III)-[cytochrome b5] + 4 H2O
- C-4 methylsterol oxidase erg25 (EC 1.14.18.-), 1 protein: 4,4-dimethyl-5alpha-cholesta-8,24-dien-3beta-ol + 6 Fe(II)-[cytochrome b5] + 3 O2 + 5 H(+) = 4beta-methylzymosterol-4alpha-carboxylate + 6 Fe(III)-[cytochrome b5] + 4 H2O; 4alpha-methylzymosterol + 6 Fe(II)-[cytochrome b5] + 3 O2 + 5 H(+) = 4alpha-carboxyzymosterol + 6 Fe(III)-[cytochrome b5] + 4 H2O
- C-4 methylsterol oxidase ERG25 (EC 1.14.18.-), 1 protein: 4,4-dimethyl-5alpha-cholesta-8,24-dien-3beta-ol + 6 Fe(II)-[cytochrome b5] + 3 O2 + 5 H(+) = 4beta-methylzymosterol-4alpha-carboxylate + 6 Fe(III)-[cytochrome b5] + 4 H2O; 4alpha-methylzymosterol + 6 Fe(II)-[cytochrome b5] + 3 O2 + 5 H(+) = 4alpha-carboxyzymosterol + 6 Fe(III)-[cytochrome b5] + 4 H2O
Step 4 of 6:
- Sterol-4-alpha-carboxylate 3-dehydrogenase, decarboxylating (EC 1.1.1.170), 5 proteins: a 3beta-hydroxysteroid-4alpha-carboxylate + NADP(+) = a 3-oxosteroid + CO2 + NADPH; a 3beta-hydroxysteroid-4alpha-carboxylate + NAD(+) = a 3-oxosteroid + CO2 + NADH; 4alpha-carboxyzymosterol + NADP(+) = zymosterone + CO2 + NADPH; 4alpha-carboxy-4beta-methyl-5alpha-cholest-8-en-3beta-ol + NADP(+) = 4alpha-methyl-5alpha-cholest-8-en-3-one + CO2 + NADPH; 4alpha-carboxy-5alpha-cholest-8-ene-3beta-ol + NADP(+) = 5alpha-cholest-8-en-3-one + CO2 + NADPH; 4beta-methylzymosterol-4alpha-carboxylate + NADP(+) = 3-dehydro-4-methylzymosterol + CO2 + NADPH; 4beta-methylzymosterol-4alpha-carboxylate + NAD(+) = 3-dehydro-4-methylzymosterol + CO2 + NADH; 4alpha-carboxy-5alpha-cholest-8-ene-3beta-ol + NAD(+) = 5alpha-cholest-8-en-3-one + CO2 + NADH; 4alpha-carboxy-4beta-methyl-5alpha-cholest-8-en-3beta-ol + NAD(+) = 4alpha-methyl-5alpha-cholest-8-en-3-one + CO2 + NADH; 4alpha-carboxyzymosterol + NAD(+) = zymosterone + CO2 + NADH
- Sterol-4-alpha-carboxylate 3-dehydrogenase ERG26, decarboxylating (EC 1.1.1.170), 2 proteins: 4beta-methylzymosterol-4alpha-carboxylate + NADP(+) = 3-dehydro-4-methylzymosterol + CO2 + NADPH
- Sterol-4-alpha-carboxylate 3-dehydrogenase erg26, decarboxylating (EC 1.1.1.170), 1 protein: 4beta-methylzymosterol-4alpha-carboxylate + NADP(+) = 3-dehydro-4-methylzymosterol + CO2 + NADPH
- 3beta-hydroxysteroid-dehydrogenase/decarboxylase isoform 1 (EC 1.1.1.418), 1 protein: a 3beta-hydroxysteroid-4alpha-carboxylate + NAD(+) = a 3-oxosteroid + CO2 + NADH; 4alpha-carboxy-4beta,14alpha-dimethyl-9beta,19-cyclo-5alpha-ergost-24(24(1))-en-3beta-ol + NAD(+) = cycloeucalenone + CO2 + NADH
- 3beta-hydroxysteroid-dehydrogenase/decarboxylase isoform 2 (EC 1.1.1.418), 1 protein: a 3beta-hydroxysteroid-4alpha-carboxylate + NAD(+) = a 3-oxosteroid + CO2 + NADH; 4alpha-carboxy-4beta,14alpha-dimethyl-9beta,19-cyclo-5alpha-ergost-24(24(1))-en-3beta-ol + NAD(+) = cycloeucalenone + CO2 + NADH
- 3beta-hydroxysteroid-dehydrogenase/decarboxylase isoform 3 (EC 1.1.1.170), 1 protein: a 3beta-hydroxysteroid-4alpha-carboxylate + NADP(+) = a 3-oxosteroid + CO2 + NADPH; a 3beta-hydroxysteroid-4alpha-carboxylate + NAD(+) = a 3-oxosteroid + CO2 + NADH
Step 5 of 6:
- 3-keto-steroid reductase (EC 1.1.1.270), 5 proteins: a 3beta-hydroxysteroid + NADP(+) = a 3-oxosteroid + NADPH + H(+)
- 3-keto-steroid reductase ERG27 (EC 1.1.1.270), 3 proteins: 3-dehydro-4alpha-methylzymosterol + NADPH + H(+) = 4alpha-methylzymosterol + NADP(+)
- 3-keto-steroid reductase/17-beta-hydroxysteroid dehydrogenase 7 (EC 1.1.1.270, 1.1.1.210, 1.1.1.62), 3 proteins: 17beta-estradiol + NADP(+) = estrone + NADPH + H(+); a 3beta-hydroxysteroid + NADP(+) = a 3-oxosteroid + NADPH + H(+); 3-dehydro-4alpha-methylzymosterol + NADPH + H(+) = 4alpha-methylzymosterol + NADP(+); zymosterone + NADPH + H(+) = zymosterol + NADP(+); 4alpha-methyl-5alpha-cholest-8-en-3-one + NADPH + H(+) = 4alpha-methyl-5alpha-cholest-8-en-3beta-ol + NADP(+); 4alpha-methyl-5alpha-cholest-7-en-3beta-ol + NADP(+) = 4alpha-methyl-5alpha-cholest-7-en-3-one + NADPH + H(+); 5alpha-cholest-8-en-3-one + NADPH + H(+) = 5alpha-cholest-8-en-3beta-ol + NADP(+); 5alpha-androstane-3beta,17beta-diol + NADP(+) = 17beta-hydroxy-5alpha-androstan-3-one + NADPH + H(+); progesterone + NADPH + H(+) = 3beta-hydroxypregn-4-ene-20-one + NADP(+)
- 3-keto-steroid reductase erg27 (EC 1.1.1.270), 1 protein: 3-dehydro-4alpha-methylzymosterol + NADPH + H(+) = 4alpha-methylzymosterol + NADP(+)

Pathway: zymosterol biosynthesis (steroid biosynthesis).
